Organism: Homo sapiens
EC: 3.6.4.-
Location: Cytoplasmic
General function: Involved in nucleotide binding
Specific function: May regulate osteoblast proliferation and differentiation (By similarity).
Domains: AAA; (PF00004), Vps4_C (PF09336)

Associated metabolites:
Magnesium; Adenosine triphosphate; Water; ADP; Phosphate

Gene Ontology:
Biological process: ATP metabolic process; osteoblast differentiation; regulation of cell cycle; osteoblast proliferation; negative regulation of apoptotic process
Cellular component: nucleus; cytoplasm
Function: adenyl ribonucleotide binding; atp binding; hydrolase activity, acting on acid anhydrides; nucleoside-triphosphatase activity; pyrophosphatase activity; hydrolase activity, acting on acid anhydrides, in phosphorus-containing anhydrides; adenyl nucleotide binding; purine nucleoside binding; nucleoside binding; hydrolase activity; catalytic activity; binding; nucleotide binding
Molecular function: magnesium ion binding; ATP binding; nucleoside-triphosphatase activity; hydrolase activity

References:
PMID 14702039, PMID 15489334, PMID 19608861, PMID 17525332, PMID 17974005, PMID 12690205, PMID 12853948

Protein: Fidgetin-like protein 1 (gene FIGNL1, UniProt Q6PIW4, HMDBP08724, locus 7p12.1)